AKT(PKB) activation signaling ( Insulin receptor signaling (Mammal) )
Source: INOH, through Pathway Commons. Organism: Homo sapiens.
Genes (14): AKT1, AKT2, AKT3, MAPKAP1, MLST8, MTOR, PDPK1, PIK3CA, PIK3CB, PIK3CD, PTEN, RICTOR, TSC1, TSC2
Small molecules (2): 1-phosphatidyl-1D-myo-inositol 3,4,5-trisphosphate; 1-phosphatidyl-1D-myo-inositol 4,5-bisphosphate
The pairs below are inferred automatically from reactions and complexes. Any citations are for those, not for the pair itself. Where INOH names a whole class, such as kinases, every member is listed, tested or not.

Binary relations derived from the pathway's reactions:
- 1-phosphatidyl-1D-myo-inositol 3,4,5-trisphosphate affects AKT1, AKT2, AKT3 [PMID 13678960, 17373657, 17988211]; PDPK1 [PMID 17373657, 17988211, 18226095].
- MTOR changes the state of AKT1 [PMID 8978681, 9228007, 9445477, 9690513, 9722592, 10377409 and 1279 more]; AKT2, AKT3 [PMID 12167717, 13678960, 15268862, 15314020, 15467718, 15718470 and 7 more].
- PDPK1 changes the state of AKT1 [PMID 7637810, 8524413, 8617294, 8978681, 9065430, 9094314 and 1405 more]; AKT2 [PMID 7637810, 8524413, 8978681, 9065430, 9094314, 9109420 and 33 more]; AKT3 [PMID 7637810, 9512493, 9736715, 10208883, 11406365, 12167717 and 22 more].
- MTOR controls phosphorylation of AKT1 [PMID 8978681, 9228007, 9445477, 9690513, 9722592, 10377409 and 1277 more]; AKT2, AKT3 [PMID 12167717, 15268862, 15314020, 15467718, 15718470, 15996891 and 6 more].
- PDPK1 controls phosphorylation of AKT1 [PMID 7637810, 8524413, 8617294, 8978681, 9065430, 9094314 and 1399 more]; AKT2 [PMID 8524413, 8978681, 9065430, 9094314, 9109420, 9228007 and 27 more]; AKT3 [PMID 9512493, 10208883, 11406365, 12169433, 15456405, 15734146 and 16 more].
- 1-phosphatidyl-1D-myo-inositol 4,5-bisphosphate is consumed under control of PIK3CA [PMID 2174051, 7624799, 7713498, 8246984, 9113989, 10508235 and 13 more]; PIK3CB [PMID 2174051, 7624799, 7713498, 8246984, 9113989, 10508235 and 14 more]; PIK3CD [PMID 2174051, 7624799, 7713498, 8246984, 9113989, 10508235 and 12 more]; PTEN [PMID 15653324, 17097148, 17373657, 17988211, 18651095].
- 1-phosphatidyl-1D-myo-inositol 4,5-bisphosphate is used to produce 1-phosphatidyl-1D-myo-inositol 3,4,5-trisphosphate [PMID 10508235, 11406365, 12461567, 13678960, 15653324, 15734146 and 11 more].
- PIK3CA controls production of 1-phosphatidyl-1D-myo-inositol 3,4,5-trisphosphate [PMID 10508235, 10551845, 11406365, 12461567, 13678960, 15653324 and 7 more].
- PIK3CB controls production of 1-phosphatidyl-1D-myo-inositol 3,4,5-trisphosphate [PMID 8246984, 10508235, 10551845, 11406365, 11752399, 11916960 and 9 more].
- PIK3CD controls production of 1-phosphatidyl-1D-myo-inositol 3,4,5-trisphosphate [PMID 9113989, 10508235, 11406365, 12461567, 13678960, 15653324 and 6 more].
- PTEN controls production of 1-phosphatidyl-1D-myo-inositol 3,4,5-trisphosphate [PMID 10551845, 15653324, 17097148, 17373657, 17988211, 18651095].
- Found in complexes with one another: MAPKAP1, MLST8, MTOR, RICTOR, TSC1, TSC2 [PMID 12718876, 14651849, 14681455, 15268862, 15467718, 15718470 and 22 more].